(+)-6-Hydroxypinoresinol
KEGG compound C22302

Properties
Formula: C20H22O7
Exact mass: 374.1366
Mol weight: 374.38

Reactions
(+)-Pinoresinol + 2 Oxidized azurin + H2O <=> (+)-6-Hydroxypinoresinol + 2 Reduced azurin + 2 H+ (R12653, EC 1.17.9.2)

Cross-references
PubChem: 497619668
